Pathway figure: Eukaryotic gene expression is controlled by multiple mechanisms, and its  regulation is central for physiological responses to extracellular and  intracellular signals
Paper: mRNA nuclear export at a glance. Sean R. Carmody, et al. J Cell Sci. 2009 Jun 15;122(12):1933-1937. PMC2723150, Figure 1
Automatic matches of the figure's words to Homo sapiens gene names (unchecked): NANP, NNAT, LAP, OTP, INS, CALY, MT-ND1, NTT, AN, AR, RAN, MAL

Caption: Eukaryotic gene expression is controlled by multiple mechanisms, and its regulation is central for physiological responses to extracellular and intracellular signals. An essential step in this process involves the movement of mRNA transcripts from the site of synthesis in the nucleus to the cytoplasm, where they can be translated into proteins. The nuclear export of mRNA transcripts can be broken down into distinct stages: first, pre-mRNA is transcribed in the nucleus, where it is processed and packaged into messenger ribonucleoprotein (mRNP) complexes; second, the mRNPs are targeted to and translocate through nuclear pore complexes (NPCs) that are embedded in the nuclear envelope; and third, the mRNPs are directionally released into the cytoplasm for translation. Recent work has revealed that there is extensive mechanistic coupling between each of these steps (). Moreover, it has been shown that perturbations in the factors that are essential for mRNA nuclear export have surprising links to different disease states. In this article and its accompanying poster, we provide an overview of the mRNA nuclear export pathway.
